MUD2 (SGD:S000001557)
GO-CAM causal activity model. Organism: Saccharomyces cerevisiae S288C.

Annotated activities:
- MUD2 has mRNA binding [PMID 23222640]
- MUD2 acts in mRNA branch site recognition [PMID 9130720]
- MUD2 has pre-mRNA branch point binding [PMID 7926772]
Other statements:
- MUD2 (part of commitment complex) [PMID 7926772]